Reaction: H2O + Lys-p-nitroanilide <-> 4-Nitroaniline + Lysine (SABIO-RK)

Aspergillus oryzae: Aminopeptidases (EC 3.4.11).
  H2O + Lys-p-nitroanilide => Lysine + 4-Nitroaniline; recombinant; pH 7.5, 21 °C; kcat/Km(Lys-p-nitroanilide) 200 M^-1 s^-1, Km(Lys-p-nitroanilide) 0.009 M, kcat 1.833 s^-1